Curated chemical-gene interactions, Comparative Toxicogenomics Database
Organism: Sus scrofa

Effects on cell and tissue processes:
- [Bungarotoxins affects metabolic process] which results in decreased abundance of the compound, in Serum (PMID 34343594)

Compound: 1,2-Dipalmitoylphosphatidylcholine (MeSH D015060)
